A lipid-related gene of Caenorhabditis elegans (LIPID MAPS Proteome Database).

GO function: lipase activity (IEA)
GO process: cholesterol metabolic process (IEA); lipid catabolic process (IEA)
Domains: Alpha/Beta hydrolase fold; Alpha/beta hydrolase fold-3; Hormone-sensitive lipase, N-terminal

This is C46C11.1, Protein C46C11.1 (Caenorhabditis elegans).